A glycan

## Properties
Mass: 730.7 (Cer)
Composition: (Gal)1 (GalNAc)1 (Glc)1 (GlcNAc)1 (Cer)1

Name of this glycan: (Gal)1 (GalNAc)1 (Glc)1 (GlcNAc)1 (Cer)1
KEGG glycan G06725

## Cross-references
CCSD
GlyTouCan: G88692PI
JCGGDB: JCGG-STR030474
